A compound

[Properties]
  Formula: C27H29NO11
  Exact mass: 543.1741
  Mol weight: 543.52

[Reactions]
  Rhodomycin D + H2O <=> this compound + Methanol (R06685)
  this compound <=> 13-Deoxycarminomycin + CO2 (R06686)

[Pathways]
  Biosynthesis of type II polyketide products (map01057)
  Biosynthesis of secondary metabolites (map01110)

[Classification]
  Lipids > PK  Polyketides > PK13 Aromatic polyketides > PK1305 Anthracyclinones

This compound is 10-Carboxy-13-deoxycarminomycin.
KEGG compound C12427
Also called: D 788-1

[Cross-references]
  CAS: 97583-07-8
  PubChem: 582817
  ChEBI: 31047
  NIKKAJI: J91.946B
